basigin
KEGG ortholog K06535
Symbol: BSG, CD147

Pathways:
  Efferocytosis (map04148)

Functional classification:
  KEGG Orthology (KO) > Brite Hierarchies > Protein families: signaling and cellular processes > Exosome
  KEGG Orthology (KO) > Brite Hierarchies > Protein families: signaling and cellular processes > Cell adhesion molecules
  KEGG Orthology (KO) > Brite Hierarchies > Protein families: signaling and cellular processes > CD molecules
  Exosome > Exosomal proteins > Exosomal proteins of breast cancer cells
  Cell adhesion molecules > Immunoglobulin superfamily > Other
  CD molecules > Proteins

Genes in model organisms:
  Homo sapiens (human): BSG
  Mus musculus (house mouse): Bsg
  Rattus norvegicus (rat): Bsg
  Danio rerio (zebrafish): bsg

References:
  Kasinrerk W et al. Human leukocyte activation antigen M6, a member of the Ig superfamily, is the species homologue of rat OX-47, mouse basigin, and chicken HT7 molecule. J Immunol 149:847-54 (1992) PMID:1634773
  Manoharan C et al. The role of charged residues in the transmembrane helices of monocarboxylate transporter 1 and its ancillary protein basigin in determining plasma membrane expression and catalytic activity. Mol Membr Biol 23:486-98 (2006) doi:10.1080/09687860600841967
